Organism: Homo sapiens
Source: PhosphoSitePlus regulatory sites

Modified sites with a known effect (1):
- T185 phosphorylation: ELRARGLtGLKNIGN | function: receptor desensitization, induced; ubiquitination | note: mediates deubiquitination of arrestin 3 | PMID 36658650

Protein: USP33 (ubiquitin specific peptidase 33)
Protein type: DEUBIQUITINASE; EC 3.4.19.12; Protease; Ubiquitin conjugating system; Ubiquitin-specific protease
UniProt: Q8TEY7
